Protein lipoylation via endogenous pathway in Chlamydomonas reinhardtii (Chlamydomonas smithii)

Class: Protein modification

Sub-pathway: protein N(6)-(lipoyl)lysine from octanoyl-[acyl-carrier-protein]
Step 2 of 2: Lipoyl synthase, mitochondrial, gene LIP1, UniProt A8JGF7, EC 2.8.1.8
  [[Fe-S] cluster scaffold protein carrying a second [4Fe-4S](2+) cluster] + N(6)-octanoyl-L-lysyl-[protein] + 2 oxidized [2Fe-2S]-[ferredoxin] + 2 S-adenosyl-L-methionine + 4 H(+) = [[Fe-S] cluster scaffold protein] + N(6)-[(R)-dihydrolipoyl]-L-lysyl-[protein] + 4 Fe(3+) + 2 hydrogen sulfide + 2 5'-deoxyadenosine + 2 L-methionine + 2 reduced [2Fe-2S]-[ferredoxin] [RHEA:16585]
  Cofactors: [4Fe-4S] cluster
  Location: Mitochondrion
  Function: Catalyzes the radical-mediated insertion of two sulfur atoms into the C-6 and C-8 positions of the octanoyl moiety bound to the lipoyl domains of lipoate-dependent enzymes, thereby converting the octanoylated domains into lipoylated derivatives.
Step 2 of 2: Lipoyl synthase, chloroplastic, gene LIP1P, UniProt A8I2V9, EC 2.8.1.8
  [[Fe-S] cluster scaffold protein carrying a second [4Fe-4S](2+) cluster] + N(6)-octanoyl-L-lysyl-[protein] + 2 oxidized [2Fe-2S]-[ferredoxin] + 2 S-adenosyl-L-methionine + 4 H(+) = [[Fe-S] cluster scaffold protein] + N(6)-[(R)-dihydrolipoyl]-L-lysyl-[protein] + 4 Fe(3+) + 2 hydrogen sulfide + 2 5'-deoxyadenosine + 2 L-methionine + 2 reduced [2Fe-2S]-[ferredoxin] [RHEA:16585]
  Cofactors: [4Fe-4S] cluster
  Location: Plastid, chloroplast
  Evidence for the pathway: by sequence model
